Macular corneal dystrophy
KEGG disease H00954
Also called: Corneal dystrophy Groenouw type II; Fehr corneal dystrophy
Category: Nervous system disease

Macular corneal dystrophy (MCD), inherited in an autosomal recessive fashion, is the least common but severe form of stromal dystrophy characterized by superficial gray-white corneal opacities that progressively increase to involve the entire corneal stroma from limbus to limbus. Patients experience progressive decreased vision and irritation as the diseases worsens, and will have vision severely affected by the third to fourth decade of life. It has been shown that a specific sulfation step in the production of keratan sulfate, the major glycosaminoglycan of the corneal stroma, is impaired in MCD. This results in the accumulation of glycosaminoglycans that form the abnormal deposits. Mutations in the CHST6 gene, which encodes an enzyme that catalyzes the sulfation of keratan sulfate, are responsible for most cases of MCD.

## Genes
CHST6 (carbohydrate sulfotransferase 6)

## Pathways
Glycosaminoglycan biosynthesis - keratan sulfate (hsa00533)

## Classification
Human diseases in ICD-11 classification > 09 Diseases of the visual system > Disorders of the eyeball anterior segment > Disorders of the cornea > 9A70  Hereditary corneal dystrophies

## Cross-references
ICD-11: 9A70.Y
MeSH: D003317
OMIM: 217800

## References
Klintworth GK. Corneal dystrophies. Orphanet J Rare Dis 4:7 (2009) doi:10.1186/1750-1172-4-7
Poulaki V and Colby K. Genetics of anterior and stromal corneal dystrophies. Semin Ophthalmol 23:9-17 (2008) doi:10.1080/08820530701745173
Pieramici SF and Afshari NA. Genetics of corneal dystrophies: the evolving landscape. Curr Opin Ophthalmol 17:361-6 (2006) doi:10.1097/01.icu.0000233955.94347.84
